EC 4.2.3.10: (-)-endo-fenchol synthase

Class: Lyases (EC 4.-.-.-) > Carbon-oxygen lyases (EC 4.2.-.-) > Acting on phosphates (EC 4.2.3.-)
Reaction catalysed:
- (2E)-geranyl diphosphate + H2O = (1S,2S,4R)-endo-fenchol + diphosphate
Rhea reactions: (2E)-geranyl diphosphate + H2O = (1S,2S,4R)-endo-fenchol + diphosphate (RHEA:20565)
Comments:
- (3R)-Linalyl diphosphate is an intermediate in the reaction.
- Formerly EC 4.6.1.8.
Cofactors recorded on its proteins: Mg(2+) (4), Mn(2+) (4)
Pathways recorded on its proteins:
- Secondary metabolite biosynthesis; terpenoid biosynthesis (4)

Swiss-Prot proteins (4 in 4 organisms):
- Lavandula pedunculata subsp. lusitanica (French lavender): FENS (T1RRR9)
- Lavandula stoechas (Butterfly lavender): FENS (T1RRJ4)
- Lavandula viridis (Green lavender): FENS (T1RR72)
- Ocimum basilicum (Sweet basil): FES (Q5SBP2)
